Increased Pro-inflammatory mediators leads to Increase in reactive oxygen and nitrogen species (RONS)
Key event relationship 1903, AOP-Wiki
Upstream event: Increased Pro-inflammatory mediators
Downstream event: Increase in reactive oxygen and nitrogen species (RONS)

Part of:
- Increased DNA damage leading to increased risk of breast cancer (AOP 293)
- Increased reactive oxygen and nitrogen species (RONS) leading to increased risk of breast cancer (AOP 294)

Description:
Pro-inflammatory mediators increase reactive oxygen and nitrogen species (RONS).

Weight of evidence:
Biological Plausibility is High. Inflammation is commonly understood to generate RONS via inflammatory signaling and activated immune cells.
Empirical Support is High. Signals arising from inflammation can be both pro- and anti-inflammatory, and both can have effects on RONS and downstream key events. Multiple inflammation-related factors increase RONS or oxidative damage, and ionizing radiation increases both inflammation-related signaling and RONS or oxidative damage over the same time points. Interventions to reduce inflammation also reduce RONS. The dose-dependence response to stressors is generally consistent between the two key events, although this is based on a small number of studies with some conflicting evidence.

Biological plausibility:
Biological Plausibility is High. Inflammation is commonly understood to generate RONS via inflammatory signaling and activated immune cells (Zhao and Robbins 2009; Ratikan, Micewicz et al. 2015; Blaser, Dostert et al. 2016). Inflammation-related signals contributing to RONS include the cytokines TNF-a, IL1, and INF and the JNK/MAPK pathway (Bubici, Papa et al. 2006; Yang, Elner et al. 2007; Blaser, Dostert et al. 2016), as well as neutrophil and macrophage immune cells (Jackson, Gajewski et al. 1989; Stevens, Bucurenci et al. 1992; Fan, Li et al. 2007; Lorimore, Chrystal et al. 2008; Rastogi, Boylan et al. 2013; Weigert, von Knethen et al. 2018).

Empirical evidence:
High. Signals arising from inflammation can be both pro- and anti-inflammatory, and both can have effects on RONS and downstream key events. Multiple inflammation-related factors increase RONS or oxidative damage, and ionizing radiation increases both inflammation-related signaling and RONS or oxidative damage over the same time points. Interventions to reduce inflammation also reduce RONS. The dose-dependence response to stressors is generally consistent between the two key events, although this is based on a small number of studies with some conflicting evidence.
Multiple inflammation-related factors increase RONS or oxidative damage including neutrophils (Jackson, Gajewski et al. 1989; Stevens, Bucurenci et al. 1992), macrophages (Rastogi, Boylan et al. 2013), TNF-a (Fehsel, Kolb-Bachofen et al. 1991; Yan, Wang et al. 2006; Natarajan, Gibbons et al. 2007; Zhang, Zhu et al. 2017), and TGF-β (Shao, Folkard et al. 2008; Dickey, Baird et al. 2009; Dickey, Baird et al. 2012). Inflammation-related factors TGF-β, TNF-a, COX2, and NO are also implicated in the generation of RONS in bystander cells after IR (Shao, Folkard et al. 2008; Zhou, Ivanov et al. 2008; Wang, Wu et al. 2015).
IR increases both inflammation-related signaling and RONS or oxidative damage. This relationship has been shown in lung, liver, cardiac, and mammary tissue in animals (Azimzadeh, Scherthan et al. 2011; Chai, Lam et al. 2013; Azimzadeh, Sievert et al. 2015; Wang, Wu et al. 2015) and fibroblasts, keratinocytes, and glioblastoma cells in vitro (Narayanan, LaRue et al. 1999; Shao, Folkard et al. 2008; Zhou, Ivanov et al. 2008; Zhang, Zhu et al. 2017). Changes occur within 30 minutes (Narayanan, LaRue et al. 1999), and both responses are detectable hours (Shao, Folkard et al. 2008; Zhou, Ivanov et al. 2008; Azimzadeh, Scherthan et al. 2011; Wang, Wu et al. 2015; Zhang, Zhu et al. 2017), days (Shibata, Takaishi et al. 2010; Ameziane-El-Hassani, Talbot et al. 2015), or months (Azimzadeh, Sievert et al. 2015) after IR. When multiple time points are measured in the same study, inflammation and RONS follow the same time course after the radiation stimulus (Ha, Chung et al. 2010; Azimzadeh, Scherthan et al. 2011; Ameziane-El-Hassani, Talbot et al. 2015; Azimzadeh, Sievert et al. 2015; Zhang, Zhu et al. 2017).
A relatively small number of studies in a variety of cell types have examined both inflammatory markers and RONS across multiple doses following application of stressors. Three of these report dose-dependent increases in both intracellular RONS and inflammatory markers; one in which the key events are evaluated 1-24 hours after H2O2 application (Nakao, Kurokawa et al. 2008), and two others evaluating them 24 hours or 8-16 weeks after IR (Ha, Chung et al. 2010; Azimzadeh, Sievert et al. 2015). A fourth study reports a dose-dependent reduction in inflammation in response to treatment with antioxidants (Nakahira, Kim et al. 2006). In three other studies, some or all markers of inflammation increase at lower doses but decrease at higher doses (Saltman, Kraus et al. 2010; Black, Gordon et al. 2011; Zhang, Zhu et al. 2017). In two of these studies, RONS does not consistently increase with dose (Saltman, Kraus et al. 2010; Zhang, Zhu et al. 2017), however, this finding is consistent with findings from other studies about lack of dose-dependence of ROS measured at intermediate time points after IR. Similarly, 30 minutes after low dose IR IL8 is dose dependent while ROS is not (Narayanan, LaRue et al. 1999). The mixed inflammatory response at higher doses suggests that additional factors such as negative and positive feedback and crosstalk between pathways are also involved in the relationship between RONS and IR.
Reducing inflammation-related signals can reduce RONS. Inhibiting TGF-β, TNF-a, and IL13 reduces IR-induced RONS in glioblastoma cells, keratinocytes, and thyrocytes (Shao, Folkard et al. 2008; Ameziane-El-Hassani, Talbot et al. 2015; Zhang, Zhu et al. 2017), and inflammatory signal CCL2 is required for oxidative damage at a distance from tumors (Redon, Dickey et al. 2010).
In addition, COX2 inhibitors reduce oxidative and other DNA damage in lung, liver, fibroblasts, and bone marrow (Mukherjee, Coates et al. 2012; Chai, Lam et al. 2013) (Rastogi, Coates et al. 2012; Hosseinimehr, Nobakht et al. 2015) and mutations in lung fibroblasts (Zhou, Ivanov et al. 2005). However, multiple non-steroidal anti-inflammatory agents (NSAIDS) also have direct antioxidant activity (Asanuma, Nishibayashi-Asanuma et al. 2001), so the reduction of RONS with NSAIDS may reflect a direct action on RONS rather than the effect of decreased inflammation.

Feedback loops:
RONS activates or is essential to many inflammatory pathways including TGF-β (Barcellos-Hoff and Dix 1996; Jobling, Mott et al. 2006), TNF (Blaser, Dostert et al. 2016), Toll-like receptor (TLR) (Park, Jung et al. 2004; Nakahira, Kim et al. 2006; Powers, Szaszi et al. 2006; Miller, Goodson et al. 2017; Cavaillon 2018), and NF-kB signaling (Gloire, Legrand-Poels et al. 2006; Morgan and Liu 2011). These interactions principally involve ROS, but RNS can indirectly activate TLRs and possibly NF-kB.

References:
Ameziane-El-Hassani, R., M. Talbot, et al. (2015). "NADPH oxidase DUOX1 promotes long-term persistence of oxidative stress after an exposure to irradiation." Proceedings of the National Academy of Sciences of the United States of America 112(16): 5051-5056.
Asanuma, M., S. Nishibayashi-Asanuma, et al. (2001). "Neuroprotective effects of non-steroidal anti-inflammatory drugs by direct scavenging of nitric oxide radicals." J Neurochem 76(6): 1895-1904.
Azimzadeh, O., H. Scherthan, et al. (2011). "Rapid proteomic remodeling of cardiac tissue caused by total body ionizing radiation." Proteomics 11(16): 3299-3311.
Azimzadeh, O., W. Sievert, et al. (2015). "Integrative proteomics and targeted transcriptomics analyses in cardiac endothelial cells unravel mechanisms of long-term radiation-induced vascular dysfunction." J Proteome Res 14(2): 1203-1219.
Black, A. T., M. K. Gordon, et al. (2011). "UVB light regulates expression of antioxidants and inflammatory mediators in human corneal epithelial cells." Biochem Pharmacol 81(7): 873-880.
Blaser, H., C. Dostert, et al. (2016). "TNF and ROS Crosstalk in Inflammation." Trends in cell biology 26(4): 249-261.
Bubici, C., S. Papa, et al. (2006). "Mutual cross-talk between reactive oxygen species and nuclear factor-kappa B: molecular basis and biological significance." Oncogene 25(51): 6731-6748.
Chai, Y., R. K. Lam, et al. (2013). "Radiation-induced non-targeted response in vivo: role of the TGFbeta-TGFBR1-COX-2 signalling pathway." Br J Cancer 108(5): 1106-1112.
Dickey, J. S., B. J. Baird, et al. (2012). "Susceptibility to bystander DNA damage is influenced by replication and transcriptional activity." Nucleic acids research 40(20): 10274-10286.
Dickey, J. S., B. J. Baird, et al. (2009). "Intercellular communication of cellular stress monitored by gamma-H2AX induction." Carcinogenesis 30(10): 1686-1695.
Fan, J., Y. Li, et al. (2007). "Hemorrhagic shock induces NAD(P)H oxidase activation in neutrophils: role of HMGB1-TLR4 signaling." J Immunol 178(10): 6573-6580.
Fehsel, K., V. Kolb-Bachofen, et al. (1991). "Analysis of TNF alpha-induced DNA strand breaks at the single cell level." Am J Pathol 139(2): 251-254.
Ha, Y. M., S. W. Chung, et al. (2010). "Molecular activation of NF-kappaB, pro-inflammatory mediators, and signal pathways in gamma-irradiated mice." Biotechnol Lett 32(3): 373-378.
Hosseinimehr, S. J., R. Nobakht, et al. (2015). "Radioprotective effect of mefenamic acid against radiation-induced genotoxicity in human lymphocytes." Radiat Oncol J 33(3): 256-260.
Jackson, J. H., E. Gajewski, et al. (1989). "Damage to the bases in DNA induced by stimulated human neutrophils." J Clin Invest 84(5): 1644-1649.
Lorimore, S. A., J. A. Chrystal, et al. (2008). "Chromosomal instability in unirradiated hemaopoietic cells induced by macrophages exposed in vivo to ionizing radiation." Cancer Res 68(19): 8122-8126.
Mukherjee, D., P. J. Coates, et al. (2012). "The in vivo expression of radiation-induced chromosomal instability has an inflammatory mechanism." Radiation research 177(1): 18-24.
Nakahira, K., H. P. Kim, et al. (2006). "Carbon monoxide differentially inhibits TLR signaling pathways by regulating ROS-induced trafficking of TLRs to lipid rafts." J Exp Med 203(10): 2377-2389.
Nakao, N., T. Kurokawa, et al. (2008). "Hydrogen peroxide induces the production of tumor necrosis factor-alpha in RAW 264.7 macrophage cells via activation of p38 and stress-activated protein kinase." Innate Immun 14(3): 190-196.
Narayanan, P. K., K. E. LaRue, et al. (1999). "Alpha particles induce the production of interleukin-8 by human cells." Radiation research 152(1): 57-63.
Natarajan, M., C. F. Gibbons, et al. (2007). "Oxidative stress signalling: a potential mediator of tumour necrosis factor alpha-induced genomic instability in primary vascular endothelial cells." Br J Radiol 80 Spec No 1: S13-22.
Rastogi, S., M. Boylan, et al. (2013). "Interactions of apoptotic cells with macrophages in radiation-induced bystander signaling." Radiation research 179(2): 135-145.
Rastogi, S., P. J. Coates, et al. (2012). "Bystander-type effects mediated by long-lived inflammatory signaling in irradiated bone marrow." Radiation research 177(3): 244-250.
Ratikan, J. A., E. D. Micewicz, et al. (2015). "Radiation takes its Toll." Cancer Lett 368(2): 238-245.
Redon, C. E., J. S. Dickey, et al. (2010). "Tumors induce complex DNA damage in distant proliferative tissues in vivo." Proceedings of the National Academy of Sciences of the United States of America 107(42): 17992-17997.
Saltman, B., D. H. Kraus, et al. (2010). "In vivo and in vitro models of ionizing radiation to the vocal folds." Head Neck 32(5): 572-577.
Shao, C., M. Folkard, et al. (2008). "Role of TGF-beta1 and nitric oxide in the bystander response of irradiated glioma cells." Oncogene 27(4): 434-440.
Shibata, W., S. Takaishi, et al. (2010). "Conditional deletion of IkappaB-kinase-beta accelerates helicobacter-dependent gastric apoptosis, proliferation, and preneoplasia." Gastroenterology 138(3): 1022-1034 e1021-1010.
Stevens, C. R., N. Bucurenci, et al. (1992). "Application of methionine as a detector molecule for the assessment of oxygen radical generation by human neutrophils and endothelial cells." Free Radic Res Commun 17(2): 143-154.
Wang, T. J., C. C. Wu, et al. (2015). "Induction of Non-Targeted Stress Responses in Mammary Tissues by Heavy Ions." PLoS One 10(8): e0136307.
Weigert, A., A. von Knethen, et al. (2018). "Redox-signals and macrophage biology." Mol Aspects Med 63: 70-87.
Yan, B., H. Wang, et al. (2006). "Tumor necrosis factor-alpha is a potent endogenous mutagen that promotes cellular transformation." Cancer Res 66(24): 11565-11570.
Yang, D., S. G. Elner, et al. (2007). "Pro-inflammatory cytokines increase reactive oxygen species through mitochondria and NADPH oxidase in cultured RPE cells." Exp Eye Res 85(4): 462-472.
Zhang, Q., L. Zhu, et al. (2017). "Ionizing radiation promotes CCL27 secretion from keratinocytes through the cross talk between TNF-alpha and ROS." J Biochem Mol Toxicol 31(3).
Zhao, W. and M. E. Robbins (2009). "Inflammation and chronic oxidative stress in radiation-induced late normal tissue injury: therapeutic implications." Curr Med Chem 16(2): 130-143.
Zhou, H., V. N. Ivanov, et al. (2005). "Mechanism of radiation-induced bystander effect: role of the cyclooxygenase-2 signaling pathway." Proceedings of the National Academy of Sciences of the United States of America 102(41): 14641-14646.
Zhou, H., V. N. Ivanov, et al. (2008). "Mitochondrial function and nuclear factor-kappaB-mediated signaling in radiation-induced bystander effects." Cancer Res 68(7): 2233-2240.